Kinetic measurements of one enzymatic reaction
Arabidopsis thaliana: sterol 3beta-glucosyltransferase (EC 2.4.1.173).
  forward direction; rate law Michaelis-Menten; recombinant; pH 8, 37 °C; Vmax 3.333e-12 mol s^-1 g^-1, Km(5alpha-Cholestan-3beta-ol) 6.3e-05 M
Also curated for: Arabidopsis thaliana EC 2.4.1.173 sterol 3beta-glucosyltransferase (PMID 17324374).

Reaction: UDPglucose + 5alpha-Cholestan-3beta-ol <-> UDP + 5alpha-Cholestan-3beta-ol 3beta-D-glucoside (SABIO-RK)
MetaNetX Reaction: MNXR144316